UCP2 (Homo sapiens): relations recorded in Comparative Toxicogenomics Database
Pathway Commons computed the links between genes from records about chemicals. Many just mean that two genes share a chemical or a treatment in the cited papers.

UCP2 catalyses a step that follows the step catalysed by ABL1 [PMID 16849647, 19846869]; BCR [PMID 16849647, 19846869]; HRH2 [PMID 19846869].
UCP2 catalyses a step that precedes the step catalysed by IL1B [PMID 12858170]; SOD2 [PMID 15964507, 16619034, 17895890, 18930813, 19265433, 21355852 and 2 more].
UCP2 changes the state of ATP5PF [PMID 12858170, 15949477]; BCL2 [PMID 12858170, 17136320]; BID [PMID 12858170, 19464277, 23660334]; CASP3 [PMID 12858170, 19464277, 23660334, 26884717]; CCL2 [PMID 19158351, 25440059]; IL2 [PMID 12858170, 22429591]; MMP2 [PMID 11929863, 12858170, 17561096]; PARP1 [PMID 12858170, 24100277]; PRNP [PMID 12858170, 19697239]; PTK2 [PMID 12858170, 16124896, 17888894, 19464277, 22440610, 22710416 and 2 more]; SERPINE1 [PMID 11681624, 25440059]; TGFB1 [PMID 19268487, 25440059]; TP53 [PMID 12858170, 17136320, 22886373].
UCP2 controls consumption of diquat [PMID 25440059]; ethanol [PMID 12858170]; paraquat [PMID 25440059].
UCP2 controls expression of SLC25A14 [PMID 19763737]; SLC25A27 [PMID 19763737].
UCP2 controls production of reactive oxygen species [PMID 12858170]; superoxide [PMID 25440059].
UCP2 has its expression controlled by ERCC6; INS [PMID 28628672]; PPARA [PMID 24752549]; PPARGC1A [PMID 26781513].
UCP2 is affected by 2,3,7,8-tetrachlorodibenzodioxine [PMID 15328365, 18163543, 18796159, 19770486, 19933214, 20106945 and 4 more]; 2-methylcholine [PMID 21179406]; 3-hydroxybutyric acid [PMID 25440059]; 3-isobutyl-1-methyl-7H-xanthine [PMID 28628672]; 4,4'-sulfonyldiphenol [PMID 27685785]; 5-fluorouracil [PMID 34151400]; 5-methyl-4-oxido-2-pyrazin-4-iumcarboxylic acid [PMID 25352640]; ATP [PMID 12734183]; Aflatoxin B2 alpha [PMID 30157460]; Arsenic Trioxide [PMID 15761015]; Delta(9)-tetrahydrocannabinol [PMID 32103029]; Fusaric acid [PMID 30582969]; Glucose [PMID 18167556]; Gold [PMID 28433809]; N(alpha)-methyl-L-tryptophan [PMID 31054353]; N-methyl-4-phenylpyridinium [PMID 15948157, 19763737]; Rosiglitazone [PMID 10548525, 15619071, 17052689, 17245590, 17255338, 18155663 and 3 more]; Vincristine [PMID 23649840]; acrylamide [PMID 32763439]; all-trans-retinoic acid [PMID 16840543, 20530235, 23724009, 33167477]; aristolochic acid A [PMID 33212167]; atrazine [PMID 20036412, 22378314, 27114639]; beauvericin [PMID 31100301, 34015425]; benzo[a]pyrene [PMID 20106945, 21569818, 21632981, 24291350, 27901495, 28533128 and 1 more]; benzo[a]pyrene diol epoxide I [PMID 19150397].
UCP2 is affected by bexarotene [PMID 10548525]; bisphenol A [PMID 22946080, 23328667, 25181051, 27685785, 28079927, 29161229 and 4 more]; cadmium atom [PMID 24376830, 35301059]; carbamazepine [PMID 25979313]; cerium trichloride [PMID 28954213]; cisplatin [PMID 24999622, 27392435, 27594783]; cobalt dichloride [PMID 12032628, 19376846, 24386269]; copper(II) sulfate [PMID 19549813]; crocidolite asbestos [PMID 25351596, 29279043]; cyclosporin A [PMID 25562108]; desferrioxamine B [PMID 12032628]; dexamethasone [PMID 17998272, 19853017, 28628672]; dicrotophos [PMID 28302478]; dioxygen [PMID 12032628, 21113404]; diuron [PMID 35967413]; doxorubicin [PMID 19915844, 26678157, 26781513, 28940058, 29061315]; enniatin [PMID 31100301, 34015425]; ethanol [PMID 23378141]; etoposide [PMID 29397400]; fenofibrate [PMID 16595124, 24752549, 32741897]; folic acid [PMID 23378141]; gold molecular entity [PMID 34973136]; hexadecanoic acid [PMID 12858170]; indometacin [PMID 16984733, 28628672]; lead(0) [PMID 28903495].
UCP2 is affected by linalool [PMID 24752549]; menadione [PMID 20044591]; methotrexate [PMID 25575725]; nickel atom [PMID 25583101]; ochratoxin A [PMID 17316727, 19287073, 22124623, 34015425]; paracetamol [PMID 25704631]; perfluorooctanoic acid [PMID 36326898]; poly(ethylene imine) [PMID 28433809]; potassium chromate [PMID 22714537]; propanal [PMID 26079696]; quercetin [PMID 21632981, 24999622]; silicon dioxide [PMID 25351596]; sodium arsenite [PMID 28229933, 29361514]; stavudine [PMID 14518702]; sunitinib [PMID 31533062]; thapsigargin [PMID 22378314]; thimerosal [PMID 27188386]; tris(2-butoxyethyl) phosphate [PMID 29024780]; tunicamycin [PMID 22378314]; urethane [PMID 28818685]; valproic acid [PMID 24896083, 24935251, 25064622, 25979313, 29154799]; zearalenone [PMID 34015425].